Caption: Cartoon depiction of coloured KEGG pathway of gastric acid secretion in the stomach. The entry in red represents upregulation during digestion; the entry in purple represents high expression. H/K is H+/K+-exchanging ATPase alpha polypeptide. CA is carbonic anhydrase. AE is solute carrier family 26 (anion exchange transporter).
Paper: Transcriptome analysis of the response of Burmese python to digestion. Jinjie Duan, et al. Gigascience. 2017 Aug;6(8):1-18. PMC5597892, Figure 10:
Pathway figure: Cartoon depiction of coloured KEGG pathway of gastric acid secretion in the stomach
